ERV41 (SGD:S000004532)
GO-CAM causal activity model. Organism: Saccharomyces cerevisiae S288C.

Annotated activities:
- ERV41 has misfolded protein binding; part of retrograde vesicle-mediated transport, Golgi to endoplasmic reticulum [direct assay: PMID 40327065]
- CPX-1045 has misfolded protein binding [direct assay: PMID 40327065]
- ERV41 acts in endoplasmic reticulum to Golgi vesicle-mediated transport [genetic interaction: PMID 11157978]
Other statements:
- ERV41 (located in COPII-coated ER to Golgi transport vesicle) [direct assay: PMID 11157978]
- ERV41 (located in Golgi membrane) [direct assay: PMID 11157978]
- ERV41 (located in endoplasmic reticulum membrane) [direct assay: PMID 11157978]
- ERV41 (part of retrograde cargo receptor complex, Golgi to ER) [direct assay: PMID 40327065]